Organism: Mus musculus

Ligands in cell-cell communication lists:
Gnai2 (Guanine nucleotide-binding protein G(i) subunit alpha-2): listed by Cain 2020, LIANA mouse consensus, OmniPath ligrecextra, Skelly 2018; inhibition; PMID 32196115
Gnas (Protein ALEX): listed by Cain 2020, LIANA mouse consensus, OmniPath ligrecextra, Skelly 2018; stimulation; PMID 32196115, 21406690, 29292367, 9228084

Receptor: Adcy9
Protein name: Adenylate cyclase type 9